Relations of Homo sapiens DOK6 in Comparative Toxicogenomics Database, through Pathway Commons
Pathway Commons computed the links between genes from records about chemicals. Many just mean that two genes share a chemical or a treatment in the cited papers.

DOK6 has its expression controlled by NOG [PMID 27188386].
DOK6 is affected by 2,3,7,8-tetrachlorodibenzodioxine [PMID 20106945, 21632981, 32109520]; 4,4'-sulfonyldiphenol [PMID 30616060, 31601247]; Aflatoxin B2 alpha [PMID 30157460]; CGP 52608 [PMID 28238834]; aflatoxin B1 [PMID 21641981, 22100608, 30157460]; aristolochic acid A [PMID 33212167]; benzo[a]pyrene [PMID 20106945, 21632981, 22316170, 26238291, 27901495]; benzo[a]pyrene diol epoxide I [PMID 26238291]; bis(2-ethylhexyl) phthalate [PMID 31163220]; bisphenol A [PMID 31601247]; cadmium atom [PMID 35301059]; copper(II) sulfate [PMID 19549813]; cyclosporin A [PMID 25562108]; dorsomorphin [PMID 27188386]; entinostat [PMID 27188386]; fulvestrant [PMID 31601247]; irinotecan [PMID 20185912]; lead(0) [PMID 28903495]; leflunomide [PMID 28988120]; methotrexate [PMID 24449571]; paracetamol [PMID 22230336]; quercetin [PMID 21632981]; silicon dioxide [PMID 23806026]; sunitinib [PMID 31533062]; testosterone [PMID 33359661].
DOK6 is affected by triclosan [PMID 30510588]; valproic acid [PMID 25979313, 29154799]; vorinostat [PMID 26272509, 27188386].
DOK6 is in a complex with RORA.